RNA Polymerase III, Ageing and Longevity
RNA Polymerase III, Ageing and Longevity. Yavuz Kulaberoglu, et al. Front Genet. 2021;12:705122. PMC8290157, F1

Conserved relationships between TORC1, RNA Polymerase III and lifespan. The growth-promoting, anabolic functions mediated by Pol III activation represent at least one mechanism downstream of TORC1 that shortens adult health and survival (). The “Odd Pols” Pol I and Pol III have also been implicated in disease states (; ). TORC1 also controls the translational regulators S6 Kinase and 4E-BP1 as well as the autophagy regulators ATG1 and ULK1 (), and the H3 H4 Axis (). NB Histones H3/H4 regulate expression of an autophagy cargo adaptor Bchs (WDFY3 in mammals). Pol III is also regulated by MYC (as are Pol I and Pol II) which has also been implicated in the TORC1 pathway and in ageing (; ; ; ). This figure focuses on work in the worm, fly and mouse. Studies in these three model systems demonstrate that all of these TORC1 outputs can affect lifespan, as summarised here. As the structure and biochemical function of Pol III is well studied, it is possible to design inhibitors that may provide therapeutic effects (; ).

Text mining of the figure suggests these Drosophila melanogaster genes: fliE, PolI, S6k, Myc, Maf1, bchs
Text mining of the figure suggests these Homo sapiens genes: POLL, POLI, MYC, MAF1
Text mining of the figure suggests these Mus musculus genes: Poll, Pol1, Poli, Myc, Maf1, H3
